# bone morphogenetic protein 4
KEGG ortholog K04662
Symbol: BMP4

## Pathways
- MAPK signaling pathway - fly (map04013)
- Cytokine-cytokine receptor interaction (map04060)
- Hedgehog signaling pathway - fly (map04341)
- TGF-beta signaling pathway (map04350)
- Hippo signaling pathway (map04390)
- Signaling pathways regulating pluripotency of stem cells (map04550)
- Thyroid hormone signaling pathway (map04919)
- Pathways in cancer (map05200)
- Basal cell carcinoma (map05217)
- Fluid shear stress and atherosclerosis (map05418)

## Diseases
- Cleft lip and/or cleft palate (H00516)
- Microphthalmia, syndromic (H02170)

## Functional classification
- KEGG Orthology (KO) > Brite Hierarchies > Protein families: signaling and cellular processes > Cytokines and neuropeptides
- KEGG Orthology (KO) > Brite Hierarchies > Protein families: signaling and cellular processes > Glycosaminoglycan binding proteins
- Cytokines and neuropeptides > Cytokines > Transforming growth factors (RSTK binding)
- Glycosaminoglycan binding proteins > Heparan sulfate / Heparin > Morphogens

## Genes in model organisms
- Homo sapiens (human): BMP2, BMP4
- Mus musculus (house mouse): Bmp4
- Drosophila melanogaster (fruit fly): dpp
- Caenorhabditis elegans (nematode): dbl-1
- Rattus norvegicus (rat): Bmp4
- Danio rerio (zebrafish): bmp4

## Cross-references
- GO: 0070700

## References
- Tanaka K et al. Involvement of the osteoinductive factors, Tmem119 and BMP-2, and the ER stress response PERK-eIF2alpha-ATF4 pathway in the commitment of myoblastic into osteoblastic cells. Calcif Tissue Int 94:454-64 (2014) doi:10.1007/s00223-013-9828-1
- Hens JR et al. BMP4 and PTHrP interact to stimulate ductal outgrowth during embryonic mammary development and to inhibit hair follicle induction. Development 134:1221-30 (2007) doi:10.1242/dev.000182
